Organisms with evidence: Rhizorhabdus wittichii RW1
Source: MetaCyc
The source copy stores no step order; order and directions below are inferred from shared metabolites.

Reactions in order:
1. H+ + dibenzo-p-dioxin + oxygen + NADH => 4,4a-dihydroxy-dihydro-dibenzo-p-dioxin + NAD+ (EC 1.14.12.-)
   enzyme: dioxin dioxygenase, gene not recorded (protein hydrolase subunit of dioxin dioxygenase + dioxin dioxygenase β subunit + dioxin dioxygenase α subunit)
   enzyme: dioxin dioxygenase [Sphingomonas wittichii], encoded by dxnA1, dxnA2, dxnB
2. 4,4a-dihydroxy-dihydro-dibenzo-p-dioxin => 2,2',3-trihydroxydiphenyl-ether (spontaneous)
3. 2,2',3-trihydroxydiphenyl-ether + oxygen => 2-hydroxy-6-(2-hydroxyphenoxy)-6-oxo-cis,cis-hexa-2,4-dienoate + H+ (EC 1.13.11.-)
   enzyme: 2,2',3-trihydroxy-biphenyl dioxygenase, gene not recorded
   enzyme: 2,2',3-trihydroxy-biphenyl dioxygenase [Sphingomonas wittichii], encoded by dbfB
4. 2-hydroxy-6-(2-hydroxyphenoxy)-6-oxo-cis,cis-hexa-2,4-dienoate + H2O => (2Z,4E)-2-hydroxyhexa-2,4-dienedioate + catechol + H+ (EC 3.7.1.-)
   no enzyme is linked to this step in the database

Genes (4): dxnA1, dxnA2, dxnB, dbfB

Pathway name: dibenzo-p-dioxin degradation

Identifier: P661-PWY
Pathway class: Aromatic Compound Degradation
Expected taxonomic range: Pseudomonadota; Actinobacteria
